Kinase: AKT3 (AKT serine/threonine kinase 3)
Species: Homo sapiens
Database: PhosphoSitePlus kinase-substrate dataset
Notation: residue and position, then seven residues on each side, with modifiable residues in lower case

Substrates (14):
- ADAR (adenosine deaminase RNA specific): T1033 RLGERLRtMSCSDKI in A_deamin (in vivo)
- ADARB1 (adenosine deaminase RNA specific B1): T553 LQGERLLtMSCSDKI in A_deamin (in vivo)
- AGO2 (argonaute RISC catalytic component 2): S387 SkLMRsAsFNtDPyV in ArgoL2 (in vivo and in vitro)
- BRAF (B-Raf proto-oncogene, serine/threonine kinase): S365 GQRDRsssAPNVHIN (in vivo and in vitro); S429 PQRERKsssssEDRN (in vivo and in vitro)
- CYCS (cytochrome c, somatic): Y47 ktGQAPGysytAANk in Cytochrom_C (in vitro)
- EMSY (EMSY transcriptional repressor, BRCA2 interacting): T207 KPRKRRRtNsssssP (in vitro); S209 RKRRRtNsssssPVV (in vitro)
- HSF1 (heat shock transcription factor 1): S230 PkYSRQFsLEHVHGS (in vivo and in vitro)
- IRF3 (interferon regulatory factor 3): S385 MARVGGAssLENtVD (in vivo)
- IWS1 (interacts with SUPT6H, CTD assembly factor 1): T721 QRRRMNstGGQtPRR (in vivo and in vitro); S720 PQRRRMNstGGQtPR (in vivo and in vitro)
- NCF1 (neutrophil cytosolic factor 1): S304 GAPPRRssIRNAHsI in NECFESHC (in vivo); S328 QDAYRRNsVRFLQQR in NECFESHC (in vivo)
- NF2 (NF2, moesin-ezrin-radixin like (MERLIN) tumor suppressor): S10 GAIASRMsFSsLkRK (in vitro)
- RPS6KA3 (ribosomal protein S6 kinase A3): T115 KVRDRVRtKMERDIL (in vivo)
- TBX3 (T-box transcription factor 3): S719 AEkEAAtsELQSIQR (in vivo and in vitro)
- UPF1 (UPF1 RNA helicase and ATPase): T151 FCNGRGNtSGSHIVN in UPF1_Zn_bind (in vitro)
